A KEGG ortholog group

## Pathways
- MAPK signaling pathway (map04010)
- NF-kappa B signaling pathway (map04064)
- Osteoclast differentiation (map04380)
- C-type lectin receptor signaling pathway (map04625)
- Human T-cell leukemia virus 1 infection (map05166)
- Epstein-Barr virus infection (map05169)

## Functional classification
- Transcription factors > Eukaryotic Type > beta-Scaffold factors with minor groove contacts > RHR (Rel homology region) Rel/Ankyrin

Name of this ortholog: transcription factor RelB
KEGG ortholog K09253
Symbol: RELB

## Genes in model organisms
- Homo sapiens (human): RELB
- Mus musculus (house mouse): Relb
- Rattus norvegicus (rat): Relb
- Danio rerio (zebrafish): relb

## References
- Ryseck RP et al. RelB, a new Rel family transcription activator that can interact with p50-NF-kappa B. Mol Cell Biol 12:674-84 (1992) PMID:1732739
